Pathway involved in the synthetic lethality of PARPi with combination of cisplatin on Twist knockdown CisR OC cells
Combination of Niraparib, Cisplatin and Twist Knockdown in Cisplatin-Resistant Ovarian Cancer Cells Potentially Enhances Synthetic Lethality through ER-Stress Mediated Mitochondrial Apoptosis Pathway. Entaz Bahar, et al. Int J Mol Sci. 2021 Apr;22(8):3916. PMC8070209, F10

The pathway involved in the synthetic lethality of PARPi with combination of cisplatin on Twist knockdown CisR OC cells.

Possible Homo sapiens genes, matched automatically to the figure's text: ATF6, BAX, XRCC1, CASP3, CASP9
